Roxarsone
Eisenia fetida, Comparative Toxicogenomics Database, MeSH D012406

Roxarsone results in increased expression of protein:
- CSP7, HSP20.4, KRT9, PA2G4, PP-BP, TCTP (PMID 25903172)

Roxarsone results in decreased expression of protein:
- CSP5, KRT1, SERPIN-1, TIME (PMID 25903172)
